hsa-miR-1304-5p
Homo sapiens, DIANA-TarBase

Experimentally supported targets (106):
TLR4, CRBN, PAPOLA, EIF2AK1, PCGF3, KIF15, ARHGAP19, EIF1, MID1IP1, ZCCHC2, MELK, CCNA2, NFKBIZ, G2E3, GID4, FNDC3B, FOCAD, SOCS3, USP49, ST3GAL6, DCLRE1A, CLDND1, HASPIN, FMNL3, ATG12,
DCTPP1, APBB3, SFPQ, PARP14, H2BC8, PTPN6, RBSN, PHKB, TET3, SMARCE1, SIPA1, ZC3H12C, RIF1, FRS2, LDLR, ARID3A, PRKAB2, STK38L, SUPT16H, STK4, DCAF5, SLC15A4, PTP4A1, IFI44L, TRANK1,
ARID5B, NDUFV3, CMAS, CCT2, RASSF7, PRRC1, GNA13, ZNF264, EP300, TSPYL1, MACC1, SP1, MEF2C, MTMR9, MDN1, RHBDD1, NCOA1, RAB11FIP2, KMT2D, DCUN1D2, STYX, NPEPPS, ATM, MSL3, TNRC6B,
WSB1, TUBA1B, IFRD1, C1GALT1, JUN, BRAT1, SRRM2, DDX17, ELP6, GBP2, CRLF3, ACSL4, GPD1L, MYC, ANKHD1-EIF4EBP3, DENND4B, NUDT5, ACVR2A, HUWE1, MFN2, NIN, SLK, NUP58, NR3C1, HIPK2,
LIMS1, EAF1, SLFN13, HNRNPA3, ALDOA, ACADSB
